ADAM11
Organism: Homo sapiens
Protein name: Disintegrin and metalloproteinase domain-containing protein 11

Ligands in cell-cell communication lists:
LGI1 (Leucine-rich glioma-inactivated protein 1): listed by ConnectomeDB2025, connectomeDB2020; secreted ligand; inferred from the human pair; PMID 18974846
LGI2 (Leucine-rich repeat LGI family member 2): listed by ConnectomeDB2025, connectomeDB2020; secreted ligand; inferred from the human pair; PMID 20220021
LGI4 (Leucine-rich repeat LGI family member 4): listed by ConnectomeDB2025, connectomeDB2020; secreted ligand; inferred from the human pair; PMID 20220021, 18974846